3-carboxy-2-oxobutanoate (cpd40049) in ModelSEED biochemistry

formula C5H4O5, charge -2; SMILES CC(C(=O)[O-])C(=O)C(=O)[O-]; InChIKey CXJNNMFPXAHDPF-UHFFFAOYSA-L

Synonyms: 2-methyl-3-oxobutanedioate

ChEBI 58851

Formed in:
- NAD + D-erythro-3-Methylmalate <=> NADH + H+ + 3-carboxy-2-oxobutanoate (rxn49708)
Consumed in:
- H+ + 3-carboxy-2-oxobutanoate => CO2 + 2-Oxobutyrate (rxn49709)